Type: synthetic organic

Targets:
- cyclin dependent kinase 1 [CDK1] (inhibitor, inhibition; pIC50 7.3; human; PMID 30234987)
- cyclin dependent kinase 2 [CDK2] (inhibitor, inhibition; pIC50 6.7; human; PMID 30234987)
- cyclin dependent kinase 2 [CDK2] (inhibitor, inhibition; pIC50 6.6; human; PMID 30234987)
- cyclin dependent kinase 5 [CDK5] (inhibitor, inhibition; pIC50 5.6; human; PMID 30234987)

Ligand: RO3306